HRH1: innate immunity interactions
Curated in InnateDB. Organism: Homo sapiens.

- VDR transcriptionally up-regulates HRH1 (transcriptional regulation; HRH1 DNA). electrophoretic mobility supershift assay, PMID 17547532